Solute carrier family 13 member 3 (gene SLC13A3, UniProt Q8WWT9, HMDBP02436, locus 20q12-q13.1); also called Na(+)/dicarboxylate cotransporter 3, NaDC-3, Sodium-dependent high-affinity dicarboxylate transporter 2, hNaDC3

Organism: Homo sapiens
Location: Membrane; Multi-pass membrane protein
General function: Involved in transporter activity
Specific function: High-affinity sodium-dicarboxylate cotransporter that accepts a range of substrates with 4-5 carbon atoms. The stoichiometry is probably 3 Na(+) for 1 divalent succinate
Domains: Na_sulph_symp (PF00939)

Associated metabolites
Sodium; Succinic acid (PMID 15944208, 17526543, 16735460, 16524379, 15561973)

Gene Ontology
Component: membrane; cell part
Function: transporter activity
Process: transmembrane transport; sodium ion transport; monovalent inorganic cation transport; transport; cation transport; ion transport; establishment of localization

References
PMID 14702039, PMID 15489334, PMID 11780052, PMID 17974005, PMID 10794676